microRNA: hsa-miR-655-3p
Species: Homo sapiens
Database: miRTarBase
Content: experimentally tested microRNA to target interactions; genes are those of the organism named

Repressed targets with strong evidence (7):
- ADAM10 (ADAM metallopeptidase domain 10): Immunohistochemistry, Luciferase reporter assay, qRT-PCR, Western blot; PMID 27259866
- MAGI2 (membrane associated guanylate kinase, WW and PDZ domain containing 2): Luciferase reporter assay, Microarray, qRT-PCR, Western blot (site uauaaauauaauuccauguauuaa); PMID 24258346
- PRRX1 (paired related homeobox 1): Immunohistochemistry, Luciferase reporter assay, Western blot; PMID 26820102
- PTTG1 (PTTG1 regulator of sister chromatid separation, securin): Luciferase reporter assay, qRT-PCR, Western blot; PMID 24314023
- TGFBR2 (transforming growth factor beta receptor 2): Luciferase reporter assay/Western blot, qRT-PCR (site UCUAGCUGUACUCAUGUAUUAA, CUAGCUGUACUCAUGAUAAUA); PMID 23690952
- VIM-AS1 (VIM antisense RNA 1): Immunofluorescence, Immunohistochemistry (IHC), Luciferase reporter assay (site UACUUAGUAGUAUAUUAUUGCGCU); PMID 33902589
- ZEB1 (zinc finger E-box binding homeobox 1): Luciferase reporter assay/Western blot, qRT-PCR (site UCUUCAAACCUGGCAGUAUUAA, UCUUCAAACCUGGCACAUAUUA); Luciferase reporter assay/Western blot, qRT-PCR (site UCUUCAAACCUGGCAGUAUUAA); PMID 23690952, 33902589

Weak evidence from HITS-CLIP, PMID 19536157 (5):
UTP15, PHACTR2, VTA1, TIMM8A, C17orf75

Weak evidence from HITS-CLIP, PMID 21572407 (2):
- CREBRF (CREB3 regulatory factor)
- GPR50 (G protein-coupled receptor 50)

Weak evidence from HITS-CLIP, PMID 23313552 (2):
HIPK3, KIF5B

Weak evidence from HITS-CLIP, PMID 23824327 (9):
AIFM2, ARHGAP6, ARIH1, ELK4, PPP4R2, PRSS23, SLC23A3, ZDHHC20, ZNF610

Weak evidence from HITS-CLIP, PMID 27418678 (3):
- NRP2 (neuropilin 2)
- C21orf91 (chromosome 21 open reading frame 91)
- ETFDH (electron transfer flavoprotein dehydrogenase)

Weak evidence from HITS-CLIP, PMID 28735896 (1):
- BTBD9 (BTB domain containing 9)

Weak evidence from PAR-CLIP, PMID 20371350 (10):
ABT1 ADM ARPC3 DIPK1A PSD3 PSEN1 RPS17 SESN3 YOD1 YTHDF1

Weak evidence from PAR-CLIP, PMID 21572407 (16):
CAMSAP2, DDX52, DSN1, GNL3, IGF2BP3, MAP3K21, MIGA1, MRPL58, MYZAP, RAC1, SATB1, SGO1, SPIRE1, TFAP2C, ZNF107, ZNF681

Weak evidence from PAR-CLIP, PMID 22012620 (7):
TMTC1, TRIM56, NHLRC2, TBC1D15, PDZD8, ZNF695, MTPN

Weak evidence from PAR-CLIP, PMID 22100165 (2):
ESD ATAD2

Weak evidence from PAR-CLIP, PMID 22291592 (5):
CANX, CYP1A1, EXOC7, GPR26, TRIM67

Weak evidence from PAR-CLIP, PMID 23446348 (10):
ABHD18, CLEC4E, DDIT4, GPATCH8, KCNMB1, KPNA6, PEX13, SCAF4, TRIM2, ZNF850

Weak evidence from PAR-CLIP, PMID 23592263 (16):
- PTP4A1 (protein tyrosine phosphatase 4A1)
- CNBP (CCHC-type zinc finger nucleic acid binding protein)
- SKI (SKI proto-oncogene)
- DERL2 (derlin 2)
- CALM2 (calmodulin 2)
- TMEM64 (transmembrane protein 64)
- SLC35F5 (solute carrier family 35 member F5)
- RREB1 (ras responsive element binding protein 1)
- WEE1 (WEE1 G2 checkpoint kinase)
- RO60 (Ro60, Y RNA binding protein)
- TRPS1 (transcriptional repressor GATA binding 1)
- ANKRD33B (ankyrin repeat domain 33B)
- CAPRIN2 (caprin family member 2)
- MID1 (midline 1)
- PDK3 (pyruvate dehydrogenase kinase 3)
- DENND5B (DENN domain containing 5B)

Weak evidence from PAR-CLIP, PMID 24398324 (4):
CASP2, E2F7, FZD6, JUN

Weak evidence from PAR-CLIP, PMID 26701625 (1):
- MAVS (mitochondrial antiviral signaling protein)

Weak evidence from PAR-CLIP, PMID 27292025 (2):
- BCL2L11 (BCL2 like 11)
- DNAJB9 (DnaJ heat shock protein family (Hsp40) member B9)
